Organism: Homo sapiens

Regulation collected from pathway and interaction resources:
- Binding partners, no direction known: CCDC22 [HINT, IntAct; PMID 23563313, 26496610, 33961781, 35271311, 37172566, 38459129]; CCDC93 [HINT, IntAct; PMID 25355947, 26496610, 33961781, 35271311, 37172566, 38459129]; COMMD1 [HINT, HPRD, IntAct, SPIKE; PMID 15799966, 33961781, 35271311, 37172566]; COMMD5 [HINT, HuRI, IntAct; PMID 33961781, 37172566, 38459129, 32296183]

Intercellular roles and location: intracellular

Target: COMMD10
Identifier: Q9Y6G5
Protein name: COMM domain-containing protein 10